Possible Homo sapiens genes, matched automatically to the figure's text: B4GALNT2

Caption: . DHA biosynthesis pathway described in this study where ‘des’ refers to desaturase and ‘elo’ to elongase.
Paper: Metabolic Engineering Plant Seeds with Fish Oil-Like Levels of DHA. James R. Petrie, et al. PLoS One. 2012;7(11):e49165. PMC3492320, F1
Pathway figure: Metabolic Engineering Plant Seeds with Fish Oil-Like Levels of DHA
